# sPLA2-2D
Class: enzyme
Family: Phospholipase A2
Genes: human PLA2G2D; mouse Pla2g2d; rat Pla2g2d

Ligands:
1. compound 12e [PMID: 18605714] (inhibitor, inhibition; pIC50 8.1; human; PMID 18605714)